17beta-Hydroxy-5alpha-androst-1-en-3-one (cpd11068) in ModelSEED biochemistry

formula C19H28O2, charge 0, mass 288.0; SMILES C[C@]12C=CC(=O)C[C@@H]1CC[C@@H]1[C@@H]2CC[C@]2(C)[C@@H](O)CC[C@@H]12; InChIKey OKJCFMUGMSVJBG-ABEVXSGRSA-N

Synonyms: (5alpha,17beta)-hydroxyandrost-1-en-3-one; 1-testosterone; 17beta-hydroxy-5a-androst-1-en-3-one; 5alpha-androst-1-en-17beta-ol-3-one; Delta(1)-dihydrotestosterone; delta1-dihydrotestosterone

KEGG C15377; MetaCyc CPD-23373; ChEBI 59714

Formed in:
- 1,17beta-dihydroxyandrostan-3-one => H2O + 17beta-Hydroxy-5alpha-androst-1-en-3-one (rxn55967)
- Boldenone + Donor-H2 <=> 17beta-Hydroxy-5alpha-androst-1-en-3-one + Acceptor (rxn60037)
Consumed in:
- H2O + 17beta-Hydroxy-5alpha-androst-1-en-3-one + Sulfur-Acceptors <=> 3 H+ + Donor-H2 + 17beta-hydroxyandrostan-1,3-dione (rxn55965)
- H2O + 17beta-Hydroxy-5alpha-androst-1-en-3-one + Acceptor <=> Donor-H2 + 17beta-hydroxyandrostan-1,3-dione (rxn58693)
- 17beta-Hydroxy-5alpha-androst-1-en-3-one + Acceptor <=> Donor-H2 + 5alpha-androst-1-ene-3,17-dione (rxn59378)